Organism: Streptococcus thermophilus (strain ATCC BAA-491 / LMD-9)

Sub-pathway: AMP from ADP
Step 1 of 1: Adenylate kinase, gene adk (STER_1886), UniProt Q03IH2, EC 2.7.4.3
  AMP + ATP = 2 ADP [RHEA:12973]
  Location: Cytoplasm
  Evidence for the pathway: by sequence model

Sub-pathway: AMP from adenine
Step 1 of 1: Adenine phosphoribosyltransferase, gene apt (STER_1190), UniProt Q03K92, EC 2.4.2.7
  AMP + diphosphate = 5-phospho-alpha-D-ribose 1-diphosphate + adenine [RHEA:16609]
  Location: Cytoplasm
  Function: Catalyzes a salvage reaction resulting in the formation of AMP, that is energically less costly than de novo synthesis.
  Evidence for the pathway: by sequence model

Pathway: AMP biosynthesis via salvage pathway (purine metabolism) in Streptococcus thermophilus (strain ATCC BAA-491 / LMD-9).
